HGS: innate immunity interactions
Curated in InnateDB. Organism: Homo sapiens.

- APP physically associates with HGS (physical association). protein array, PMID 21832049